Organism: Arabidopsis thaliana

Ligands in cell-cell communication lists:
- ANX2 (Receptor-like protein kinase ANXUR2): listed by PlantPhoneDB; from orthologs
- AT1G23410: listed by PlantPhoneDB; from orthologs
- AT1G24140: listed by PlantPhoneDB; from orthologs
- AT1G59970: listed by PlantPhoneDB; from orthologs
- AT2G21480: listed by PlantPhoneDB; from orthologs
- AT2G23200: listed by PlantPhoneDB; from orthologs
- AT2G36170: listed by PlantPhoneDB; from orthologs
- AT2G39360: listed by PlantPhoneDB; from orthologs
- AT4G39110: listed by PlantPhoneDB; from orthologs
- AT5G24010: listed by PlantPhoneDB; from orthologs
- AT5G38990: listed by PlantPhoneDB; from orthologs
- AT5G39000: listed by PlantPhoneDB; from orthologs
- AT5G39020: listed by PlantPhoneDB; from orthologs
- AT5G39030: listed by PlantPhoneDB; from orthologs
- AT5G61350: listed by PlantPhoneDB; from orthologs
- ATMPK13: listed by PlantPhoneDB; from orthologs
- FER (Receptor-like protein kinase FERONIA): listed by PlantPhoneDB; from orthologs
- HERK1 (Receptor-like protein kinase HERK 1): listed by PlantPhoneDB; from orthologs
- HERK2: listed by PlantPhoneDB; from orthologs
- HSP81-2: listed by PlantPhoneDB; from orthologs
- HSP81-3: listed by PlantPhoneDB; from orthologs
- HSP90.1: listed by PlantPhoneDB; from orthologs
- Hsp81.4: listed by PlantPhoneDB; from orthologs
- MMP: listed by PlantPhoneDB; from orthologs
- MPK1 (Mitogen-activated protein kinase 1): listed by PlantPhoneDB; from orthologs
- MPK10 (Mitogen-activated protein kinase 10): listed by PlantPhoneDB; from orthologs
- MPK11 (Mitogen-activated protein kinase 11): listed by PlantPhoneDB; from orthologs
- MPK12 (Mitogen-activated protein kinase 12): listed by PlantPhoneDB; from orthologs
- MPK14 (Mitogen-activated protein kinase 14): listed by PlantPhoneDB; from orthologs
- MPK2 (Mitogen-activated protein kinase 2): listed by PlantPhoneDB; from orthologs
- MPK3 (Mitogen-activated protein kinase 3): listed by PlantPhoneDB; from orthologs
- MPK4 (Mitogen-activated protein kinase 4): listed by PlantPhoneDB; from orthologs
- MPK5 (Mitogen-activated protein kinase 5): listed by PlantPhoneDB; from orthologs
- MPK6 (Mitogen-activated protein kinase 6): listed by PlantPhoneDB; from orthologs
- MPK7 (Mitogen-activated protein kinase 7): listed by PlantPhoneDB; from orthologs
- RALF1 (Protein RALF-like 1): listed by PlantPhoneDB; from STRING
- RALFL26 (Protein RALF-like 26): listed by PlantPhoneDB; from STRING
- RALFL34 (Protein RALF-like 34): listed by PlantPhoneDB; from literature
- RALFL4 (Protein RALF-like 4): listed by PlantPhoneDB; from STRING
- THE1 (Receptor-like protein kinase THESEUS 1): listed by PlantPhoneDB; from orthologs
- UBQ1: listed by PlantPhoneDB; from orthologs
- UBQ10 (Polyubiquitin 10): listed by PlantPhoneDB; from orthologs
- UBQ11 (Polyubiquitin 11): listed by PlantPhoneDB; from orthologs
- UBQ14 (Polyubiquitin 14): listed by PlantPhoneDB; from orthologs
- UBQ3 (Polyubiquitin 3): listed by PlantPhoneDB; from orthologs
- UBQ5: listed by PlantPhoneDB; from orthologs
- UBQ6: listed by PlantPhoneDB; from orthologs
- UBQ9 (Polyubiquitin 9): listed by PlantPhoneDB; from orthologs

Receptor: ANX1
Protein name: Receptor-like protein kinase ANXUR1